EC 2.4.2.12: nicotinamide phosphoribosyltransferase (BRENDA) (part 1 of 6)
Reaction: nicotinamide D-ribonucleotide + diphosphate = nicotinamide + 5-phospho-alpha-D-ribose 1-diphosphate
Class: Transferases > Glycosyltransferases > Pentosyltransferases
Synonyms: eNAMPT, NAmPRTase, Nampt, Nampt/PBEF/Visfatin, Nampt/visfatin, NAMPTA, NAMPTB, NAPRT, nicotinamide mononucleotide pyrophosphorylase, nicotinamide mononucleotide synthetase, nicotinamide phosphoribosyl transferase, nicotinamide phosphoribosyltransferase, nicotinamide phosphoribosyltransferase/Visfatin, NMN pyrophosphorylase, NMN synthetase, NMPRTase, PBEF, phosphoribosyltransferase, nicotinamide, pre-B cell colony enhancing factor, pre-B cell colony enhancing factor(PBEF), pre-B cell colony-enhancing factor, pre-B cell colony-enhancing factor (PBEF), pre-B cell colony-enhancing factor 1, pre-B-cell colony enhancing factor, pre-B-cell colony-enhancing factor, Visfatin
KEGG pathways: Nicotinate and nicotinamide metabolism
MetaCyc pathways: NAD biosynthesis from nicotinamide

Protein in Homo sapiens: studied in [Preiss 1957, Elliott 1982, Rocchigiani 1992, Hasmann 2003, Beauparlant 2009, Garten 2010, Friebe 2011, Dahl 2011, Pittelli 2010, Zhang 2010, Hara 2011, Bowlby 2012, Xu 2015]; NAMPT (P43490) [Takahashi 2007a, van der Veer 2007, Khan 2006, Takahashi 2007b, Burgos 2008, Busso 2008, Takahashi 2010, Colombano 2010, Olesen 2010, Zhang 2011b, Zheng 2013a, Zheng 2014, Clark 2016, Chen 2016, Grolla 2016, Hsu 2014, Marletta 2015, Pittelli 2014, Tan 2013, Zheng 2013b, Zabka 2015, Oita 2018, Asawa 2019, Curtin 2017, Zhang 2019]; NAMPT (P43490) [Torretta 2020, Aprile 2020, Travelli 2019, Svoboda 2019, Szefler 2017, Hara 2019, Gao 2019, Audrito 2020]
Natural substrates and products in Homo sapiens: nicotinamide + 5-phospho-alpha-D-ribose 1-diphosphate -> nicotinamide D-ribonucleotide + diphosphate [Preiss 1957, Elliott 1982, Rocchigiani 1992, Zheng 2013a, Zheng 2014, Clark 2016, Chen 2016, Grolla 2016, Hsu 2014, Marletta 2015, Pittelli 2014, Tan 2013, Zheng 2013b, Xu 2015, Zabka 2015, Curtin 2017, Hara 2019, Gao 2019]; FK866, a highly specific noncompetitive inhibitor of nicotinamide phosphoribosyltransferase, represents a novel mechanism for induction of tumor cell apoptosis in tissues with a high demand for NAD+ [Hasmann 2003]; nicotinamide + 5-phospho-alpha-D-ribose 1-diphosphate -> nicotinamide D-ribonucleotide + diphosphate (key enzyme in the regulation of NAD+ biosynthesis from the natural precursor nicotinamide) [Hasmann 2003]; rate-limiting enzyme for NAD+ salvage from nicotinamide. Replicative senescence of smooth muscle cells is preceded by a marked decline in the expression and activity of Nampt. Nampt is a longevity protein that can add stress-resistant life to human smooth muscle cells by optimizing SIRT1-mediated p53 degradation [van der Veer 2007]; nicotinamide + alpha-D-5-phosphoribosyl 1-diphosphate <=> nicotinamide mononucleotide + diphosphate [van der Veer 2007, Burgos 2008]; NMPRTase is a crucial enzyme in the salvage pathway of NAD+ biosynthesis and has important functions in regulating NAD+ levels in cells undergoing substantial NAD+ turnover [Khan 2006]; nicotinamide + alpha-D-5-phosphoribosyl-1-diphosphate <=> nicotinamide mononucleotide + diphosphate [Takahashi 2007b]; nicotinamide + alpha-D-5-phosphoribosyl 1-diphosphate <=> nicotinamide mononucleotide + diphosphate (nicotinamide clearance; product: NMN synthesis is rate-limiting step for NAD+ synthesis) [Busso 2008]; nicotinamide D-ribonucleotide + diphosphate -> nicotinamide + 5-phospho-alpha-D-ribose 1-diphosphate [Oita 2018, Asawa 2019, Zhang 2019, Torretta 2020, Aprile 2020, Travelli 2019, Svoboda 2019, Szefler 2017, Audrito 2020]
Substrates and products in Homo sapiens: nicotinamide + 5-phospho-alpha-D-ribose 1-diphosphate -> nicotinamide D-ribonucleotide + diphosphate (specific for nicotinamide, no substrates: thymine, 5-bromouracil, nicotinic acid adenine dinucleotide) [Elliott 1982]; nicotinamide + 5-phospho-alpha-D-ribose 1-diphosphate -> nicotinamide D-ribonucleotide + diphosphate [Hasmann 2003]; nicotinamide + alpha-D-5-phosphoribosyl 1-diphosphate <=> nicotinamide mononucleotide + diphosphate (whole cell lysates incubated with 5 microM [carbonyl-14C]nicotinamide + 0.5 mM alpha-D-5-phosphoribosyl-1-diphosphate at pH 8.8; product: produced NMN quantified by scintillation counting) [van der Veer 2007]; ADP + ATP <=> ATP + ADP (isotope exchange reaction (in presence of radiolabeled ADP and ATP but in absence of other reactants, meaning without NMN synthesis) requires high-energy phosphorylated NAMPT) [Burgos 2008]; ATP + H2O -> ADP + phosphate (DELTAG° = -7.3, in presence of NAMPT slow steady-state reaction after initial burst, ATPase activity in absence of other substrates, but can be modulated by addition of single substrates and mixtures) [Burgos 2008]; ATP + NAMPT <=> ADP + phospho-NAMPT (autophosphorylation (DELTAG° = 1.9 kcal/mol, Keq = 0.047) is unfavourable and appears as initial burst of ADP generation; product: at 2.5 mM ATP and 46 microM NAMPT 77% of NAMPT is phosphorylated (proposed: His247 phospho-NAMPT), hydrolysis of phospho-NAMPT at 0.8/min, active phosphorylated NAMPT species neither isolated nor characterized yet) [Burgos 2008]; facultative ATP hydrolysis activity, not tightly coupled to NMN synthesis [Burgos 2008]; nicotinamide + alpha-D-5-phosphoribosyl 1-diphosphate <=> nicotinamide mononucleotide + diphosphate (DELTAG° = 1.1 kcal/mol, Keq = 0.15, unfavourable product-to-substrate ratio; product: equilibrium was established after 3 h in presence of 100 microM PRPP, 100 microM diphosphate, 5 microM nicotinamide mononucleotide, 0.6 microM NAMPT) [Burgos 2008]; nicotinamide + alpha-D-5-phosphoribosyl 1-diphosphate + ATP + H2O <=> nicotinamide mononucleotide + diphosphate + ADP + phosphate (DELTAG° = -1.0 kcal/mol, Keq = 5.0, reversion of the preestablished equilibrium in a non-ATP-coupled reaction, thermodynamic switch of the product-to-substrate ratio towards NMN production compared to the non-ATP-coupled reaction with an energy difference of -2.1 kcal/mol (meaning only 2.1 kcal/mol of 7.3 kcal/mol of the energy from ATP hydrolysis coupled to NMN formation), formation or hydrolysis of high-energy phosphorylated NAMPT may be rate limiting for overall ATP-coupled NMN synthesis; product: in presence of 2-2.5 mM ATP: 1 mol ADP per NMN formed (stoichiometric coupling ratio, R = 1), under optimal conditions (2 microM nicotinamide, 100 microM PRPP, 2.5 mM ATP, 5 mM Mg2+): R increases linearly with increasing diphosphate concentration) [Burgos 2008]
Substrates and products in Homo sapiens: phospho-NAMPT + H2O -> NAMPT + phosphate (DELTAG° = -9.2 kcal/mol) [Burgos 2008]; nicotinamide + 5-phospho-alpha-D-ribose 1-diphosphate <=> nicotinamide D-ribonucleotide + diphosphate (reaction is reversible as dictated by the equilibrium constant K, [NMN][PPi]/([NM][PRPP]) of 0.14, which agrees well with the ratio of second-order rate constants for forward and backward reactions, K of0.16) [Takahashi 2010]; nicotinamide + 5-phosphoribosyl 1-diphosphate -> nicotinamide mononucleotide + diphosphate [Olesen 2010, Zhang 2011b, Hara 2011]; the enzyme binds to the C-C chemokine receptor type 5 and acts as a natural antagonist of this receptor [Torretta 2020]
Cofactors in Homo sapiens: ATP (requirement) [Elliott 1982]; ATP (activation, up to 0.4 mM) [Rocchigiani 1992]; ATP [Grolla 2016]
Metals and ions in Homo sapiens: Mg2+ (Km-value: 0.6 mM) [Preiss 1957]; Mg2+ (requirement) [Elliott 1982]; Mg2+ (activation, up to 10 mM) [Rocchigiani 1992]; Mg2+ (10 mM used in assay conditions) [Hara 2019]
Activators (+) in Homo sapiens: ATP (35-fold higher concentrations of NMN synthesised, impact on substrate affinities, coupling of ATP hydrolysis to NMN synthesis enhances catalytic efficiency, accelerates forward turnover and overcomes the unfavourable thermodynamic equilibrium) [Burgos 2008]; diphosphate (enhanced ATPase activity) [Burgos 2008]; nicotinamide (enhanced ATPase activity) [Burgos 2008]; ATP (essential activator) [Hara 2011]
Inhibitors (-) in Homo sapiens: hypoxanthine (phosphorolysis) [Preiss 1957]; no inhibition by NaF [Preiss 1957]; nicotinic acid, thymine, 5-bromouracil [Elliott 1982]; NAD+ [Elliott 1982]; nicotinate adenine dinucleotide (not inhibitory) [Elliott 1982]; FK866 (a highly specific noncompetitive inhibitor the enzyme, represents a novel mechanism for induction of tumor cell apoptosis, counteracted by nicotinic acid and nicotinamide) [Hasmann 2003]; FK866 (Nampt antagonist, 10 nM, reduction of Nampt activity in SMCs to 22 +/-2% of baseline activity accompanied with shortened senescent-free survival; reducing Nampt activity with the antagonist FK866 induces premature senescence in smooth muscle cells) [van der Veer 2007]; FK866 (FK866 is bound in a tunnel at the interface of the NMPRTase dimer, the inhibitor can reduce cellular NAD+ levels and induce apoptosis in tumors) [Khan 2006]; 5P-DADMe-NMN (poor, competitive inhibitor of non-ATP and ATP coupled NMN synthesis with respect to PRPP and nicotinamide, 3-fold increased binding in presence of ATP) [Burgos 2008]; alpha-D-5-phosphoribosyl 1-diphosphate (inhibits ATPase activity at 1 mM concentration, nearly complete inhibition of ADP-ATP exchange at 100 microM) [Burgos 2008]; ATP [Burgos 2008]; FK866 (powerful, non-competitive inhibitor with and without ATP) [Burgos 2008]; no impact on ADP-ATP exchange rate by 10 microM adenylate kinase inhibitor P(1), P(5)-di(adenosine-5-)pentaphosphate (Ap5A), NAMPT does not accommodate Ap5A [Burgos 2008]; NAD+ (competitive inhibitor of non-ATP and ATP coupled NMN synthesis with respect to PRPP and nicotinamide) [Burgos 2008]; NADH (competitive inhibitor of non-ATP and ATP coupled NMN synthesis with respect to PRPP and nicotinamide) [Burgos 2008]; nicotinamide (substrate inhibition) [Burgos 2008]; APO866 (also known as FK866, (E)-N-[4-(1-benzoylpiperidin-4-yl)butyl]-3-(pyridine-3-yl)-acrylamide, no impact on cell viability, dose-dependent reduction of levels of intracellular NAD in and secretion of TNFalpha, IL-1beta, IL-6 (pro-inflammatory cytokines) by monocyctes, monocyte-derived dendritic cells and total PBMCs upon stimulation of inflammatory response by 100 ng/ml lipopolysaccharide (LPS) or 5 microgram/ml Pansorbin (Staphylococcus aureus cells, SAC)) [Busso 2008]; GMX1777 (i.e. 1-[2-(2-(2-(2-methoxyethoxy)-ethoxy)ethoxy)-ethoxy-carbonyloxymethyl]-4-[N'-cyano-N''-(6-(4-chlorophenyl)-hexyl)-N-guanidino]pyridinium chloride, prodrug of GMX1778. A dose of 75 mg/kg administered over a 24 h intravenous infusion causes tumor regression in the IM-9 model, the SHP-77 model, and HCT-116 model. A 72 h continuous intravenous infusion is also effective in the IM-9 model, but is associated with smaller therapeutic index) [Beauparlant 2009]
Inhibitors (-) in Homo sapiens: N-biphenyl-2-yl-8-(4-pyridin-3-yl-1H-1,2,3-triazol-1-yl)octanamide (displays an IC50 for cytotoxicity in vitro of 3.8 nM and an IC50 for NAD depletion of 3.0 nM. Compound induces autophagic cell death) [Colombano 2010]; CHS-828 (competitive inhibitor) [Olesen 2010]; FK-866 [Olesen 2010]; TP201565 (competitive inhibitor) [Olesen 2010]; FK-866 (i.e. (2E)-N-[4-(1-benzoylpiperidin-4-yl)butyl]-3-phenylprop-2-enamide) [Dahl 2011, Zhang 2011b, Pittelli 2010]; 1-methyl-N-[4-(phenylsulfonyl)benzyl]-1H-pyrazolo[3,4-b]pyridine-5-carboxamide [Zheng 2013a]; APO-866 [Zheng 2013a, Zheng 2014]; GMX-1777 [Zheng 2013a, Zheng 2014]; GMX-1778 [Zheng 2013a, Zheng 2014]; N-(4-[[1-(propan-2-yl)-1H-pyrazol-4-yl]sulfonyl]benzyl)-1H-pyrazolo[3,4-b]pyridine-5-carboxamide [Zheng 2013a]; N-(4-[[3-(trifluoromethoxy)phenyl]sulfonyl]benzyl)-1H-pyrazolo[3,4-b]pyridine-5-carboxamide [Zheng 2013a]; N-(4-[[3-(trifluoromethyl)phenyl]sulfonyl]benzyl)-1H-pyrazolo[3,4-b]pyridine-5-carboxamide [Zheng 2013a, Zabka 2015]; N-(4-[[5-(trifluoromethyl)pyridin-3-yl]sulfonyl]benzyl)-1H-pyrazolo[3,4-b]pyridine-5-carboxamide [Zheng 2013a]; N-([4-[4-(oxetan-3-yl)piperazine-1-sulfonyl]phenyl]methyl)-1H-pyrazolo[3,4-b]pyridine-5-carboxamide [Zheng 2013a]; N-([4-[4-(pyrrolidin-1-yl)piperidine-1-sulfonyl]phenyl]methyl)-1H-pyrazolo[3,4-b]pyridine-5-carboxamide [Zheng 2013a]; N-([4-[6-(dimethylamino)pyridine-3-sulfonyl]phenyl]methyl)-1H-pyrazolo[3,4-b]pyridine-5-carboxamide [Zheng 2013a]; N-([4-[6-(morpholin-4-yl)pyridine-3-sulfonyl]phenyl]methyl)-1H-pyrazolo[3,4-b]pyridine-5-carboxamide [Zheng 2013a]; N-[4-(morpholin-4-ylsulfonyl)benzyl]-1H-pyrazolo[3,4-b]pyridine-5-carboxamide [Zheng 2013a]; N-[4-(phenylsulfonyl)benzyl]-1H-pyrazolo[3,4-b]pyridine-5-carboxamide [Zheng 2013a]; N-[4-(phenylsulfonyl)benzyl]-1H-pyrazolo[3,4-c]pyridine-5-carboxamide [Zheng 2013a]; N-[4-(phenylsulfonyl)benzyl]-1H-pyrrolo[2,3-b]pyridine-5-carboxamide [Zheng 2013a]; N-[4-(phenylsulfonyl)benzyl]imidazo[1,2-a]pyridine-6-carboxamide [Zheng 2013a]; N-[4-(piperidin-1-ylsulfonyl)benzyl]-1H-indazole-5-carboxamide [Zheng 2013a]; N-[4-(piperidin-1-ylsulfonyl)benzyl]-1H-pyrazolo[3,4-b]pyridine-5-carboxamide [Zheng 2013a]; N-[4-(piperidin-1-ylsulfonyl)benzyl]imidazo[1,2-a]pyridine-6-carboxamide [Zheng 2013a]; N-[4-(quinolin-3-ylsulfonyl)benzyl]-1H-pyrazolo[3,4-b]pyridine-5-carboxamide [Zheng 2013a]; N-[4-[(1-ethyl-1H-pyrazol-4-yl)sulfonyl]benzyl]-1H-pyrazolo[3,4-b]pyridine-5-carboxamide [Zheng 2013a]; N-[4-[(1-propyl-1H-pyrazol-4-yl)sulfonyl]benzyl]-1H-pyrazolo[3,4-b]pyridine-5-carboxamide [Zheng 2013a]
Inhibitors (-) in Homo sapiens: N-[4-[(3,5-difluorophenyl)sulfonyl]benzyl]-1H-pyrazolo[3,4-b]pyridine-5-carboxamide [Zheng 2013a]; N-[4-[(3,5-difluorophenyl)sulfonyl]benzyl]imidazo[1,2-a]pyridine-6-carboxamide [Zheng 2013a, Zheng 2013b, Zabka 2015]; N-[4-[(4-cyanopiperidin-1-yl)sulfonyl]benzyl]-1H-pyrazolo[3,4-b]pyridine-5-carboxamide [Zheng 2013a]; N-[4-[(4-hydroxypiperidin-1-yl)sulfonyl]benzyl]-1H-pyrazolo[3,4-b]pyridine-5-carboxamide [Zheng 2013a]; N-[4-[(5-chloropyridin-3-yl)sulfonyl]benzyl]-1H-pyrazolo[3,4-b]pyridine-5-carboxamide [Zheng 2013a]; N-[[4-(4-aminopiperidine-1-sulfonyl)phenyl]methyl]-1H-pyrazolo[3,4-b]pyridine-5-carboxamide [Zheng 2013a]; N-[[4-(4-methoxypiperidine-1-sulfonyl)phenyl]methyl]-1H-pyrazolo[3,4-b]pyridine-5-carboxamide [Zheng 2013a]; N-[[4-(7-oxa-2-azaspiro[3.5]nonane-2-sulfonyl)phenyl]methyl]-1H-pyrazolo[3,4-b]pyridine-5-carboxamide [Zheng 2013a]; N-[[4-(benzenesulfonyl)phenyl]methyl]-1H-pyrazolo[4,3-b]pyridine-5-carboxamide [Zheng 2013a]; 1-[4-(8-oxa-3-azabicyclo[3.2.1]oct-3-ylsulfonyl)phenyl]-3-(pyridin-3-ylmethyl)urea [Zheng 2014]; 2-cyano-1-[4-(phenylsulfonyl)benzyl]-3-pyridin-4-ylguanidine [Zheng 2014]; N''-cyano-N-([4-[6-(morpholin-4-yl)pyridine-3-sulfonyl]phenyl]methyl)-N'-pyridin-4-ylguanidine [Zheng 2014]; N''-cyano-N-pyridin-4-yl-N'-([4-[3-(trifluoromethoxy)benzene-1-sulfonyl]phenyl]methyl)guanidine [Zheng 2014]; N''-cyano-N-pyridin-4-yl-N'-([4-[3-(trifluoromethyl)benzene-1-sulfonyl]phenyl]methyl)guanidine [Zheng 2014]; N''-cyano-N-pyridin-4-yl-N'-[[4-(quinoline-8-sulfonyl)phenyl]methyl]guanidine [Zheng 2014]; N''-cyano-N-[[4-(3,5-difluorobenzene-1-sulfonyl)phenyl]methyl]-N'-pyridin-4-ylguanidine [Zheng 2014]; N''-cyano-N-[[4-(3-methoxybenzene-1-sulfonyl)phenyl]methyl]-N'-pyridin-4-ylguanidine [Zheng 2014]; N''-cyano-N-[[4-(8-oxa-3-azabicyclo[3.2.1]octane-3-sulfonyl)phenyl]methyl]-N'-pyridin-3-ylguanidine [Zheng 2014]; N''-cyano-N-[[4-(8-oxa-3-azabicyclo[3.2.1]octane-3-sulfonyl)phenyl]methyl]-N'-pyridin-4-ylguanidine [Zheng 2014]; N''-cyano-N-[[4-(cyclohexanesulfonyl)phenyl]methyl]-N'-pyridin-4-ylguanidine [Zheng 2014]; N''-cyano-N-[[4-(phenylmethanesulfonyl)phenyl]methyl]-N'-pyridin-4-ylguanidine [Zheng 2014]; N''-cyano-N-[[4-(pyridine-3-sulfonyl)phenyl]methyl]-N'-pyridin-4-ylguanidine [Zheng 2014]; N-[4-(phenylsulfonyl)benzyl]-1H-pyrrolo[3,2-c]pyridine-2-carboxamide [Zheng 2014]; N-[[4-(benzenesulfonyl)phenyl]methyl]-N''-cyano-N'-pyridin-3-ylguanidine [Zheng 2014]; (2E)-1-(4-[[2-(4-fluorophenyl)-1,3-thiazol-4-yl]methyl]piperazin-1-yl)-3-(pyridin-3-yl)prop-2-en-1-one [Clark 2016]
Inhibitors (-) in Homo sapiens: (2E)-3-(pyridin-3-yl)-1-[4-[4-(trifluoromethoxy)benzyl]piperazin-1-yl]prop-2-en-1-one [Clark 2016]; (2E)-3-(pyridin-3-yl)-N-[4-(6,7,8,9-tetrahydro-5H-[1,2,4]triazolo[4,3-a]azepin-3-yl)phenyl]prop-2-enamide [Clark 2016]; (2E)-N-[2-[(2,2-dimethyl-2,3-dihydro-1-benzofuran-6-yl)oxy]ethyl]-3-(pyridin-3-yl)prop-2-enamide [Clark 2016]; (2E)-N-[4-(1-benzoylpiperidin-4-yl)butyl]-3-(pyridin-3-yl)prop-2-enamide [Clark 2016]; 1-[2-(naphthalen-2-yloxy)ethyl]-3-(pyridin-3-ylmethyl)urea [Clark 2016]; 1H-indol-2-yl(4-[[3-(pyridin-3-yl)-1H-pyrazol-5-yl]carbonyl]piperazin-1-yl)methanone [Clark 2016]; 2-[4-[(4-chlorophenyl)sulfamoyl]phenoxy]-N-(pyridin-3-ylmethyl)acetamide [Clark 2016]; 4-[([7-chloro-3-methyl-2-[(4-methylpiperazin-1-yl)methyl]-4-oxo-3,4-dihydroquinazolin-6-yl]methyl)(prop-2-yn-1-yl)amino]-N-[(pyridin-3-yl)methyl]benzamide [Clark 2016]; 4-[[(2E)-3-(pyridin-3-yl)prop-2-enoyl]amino]-N-(2,2,2-trifluoroethyl)benzamide [Clark 2016]; 5-(3,4-dichlorobenzyl)-4-oxo-N-(pyridin-3-ylmethyl)-4,5,6,7-tetrahydropyrazolo[1,5-a]pyrazine-2-carboxamide [Clark 2016]; CHS828 [Clark 2016, Chen 2016]; FK866 [Clark 2016, Chen 2016, Hsu 2014, Pittelli 2014, Asawa 2019, Curtin 2017, Zhang 2019, Aprile 2020, Svoboda 2019]; N-(4-butylphenyl)-2-(pyridin-3-yl)cyclopropanecarboxamide [Clark 2016]; N-[4-(1-propyl-1H-pyrazole-3-sulfonyl)phenyl]-2-(pyridin-3-yl)cyclopropane-1-carboxamide [Clark 2016]; N-[4-(phenylsulfonyl)benzyl]-5-(pyridin-3-yl)-1H-pyrazole-3-carboxamide [Clark 2016]; [4-(diphenylmethyl)piperazin-1-yl][5-(pyridin-3-yl)-1H-pyrazol-3-yl]methanone [Clark 2016]; (2E)-N-[2-(3,4-dimethoxyphenyl)ethyl]-3-(pyridin-3-yl)prop-2-enamide [Chen 2016]; (2E)-N-[3-(1H-imidazol-1-yl)propyl]-3-(pyridin-3-yl)prop-2-enamide [Chen 2016]; GMX1777 [Chen 2016]; N-(2-[[2-(3,4-dimethoxyphenyl)ethyl]amino]-2-oxoethyl)-3-methylthiophene-2-carboxamide [Chen 2016]; N-(2-[[2-(3,4-dimethoxyphenyl)ethyl]amino]-2-oxoethyl)-5-methylthiophene-2-carboxamide [Chen 2016]; N-[2-(3,4-dimethoxyphenyl)ethyl]-1-benzofuran-2-carboxamide [Chen 2016]; N-[2-(3,4-dimethoxyphenyl)ethyl]-1-benzothiophene-2-carboxamide [Chen 2016, Xu 2015]; N-[2-(3,4-dimethoxyphenyl)ethyl]-3-methylthiophene-2-carboxamide [Chen 2016]; N-[2-(3,4-dimethoxyphenyl)ethyl]-5-methylthiophene-2-carboxamide [Chen 2016]; N-[2-(3,4-dimethoxyphenyl)ethyl]-5-nitrothiophene-2-carboxamide [Chen 2016]; N-[3-(1H-imidazol-1-yl)propyl]-1-benzofuran-2-carboxamide [Chen 2016]; N-[3-(1H-imidazol-1-yl)propyl]-1-benzothiophene-2-carboxamide [Chen 2016]
Inhibitors (-) in Homo sapiens: N-[3-(1H-imidazol-1-yl)propyl]-3-methylthiophene-2-carboxamide [Chen 2016]; N-[3-(1H-imidazol-1-yl)propyl]-5-methylthiophene-2-carboxamide [Chen 2016]; N-[3-(1H-imidazol-1-yl)propyl]-5-nitrothiophene-2-carboxamide [Chen 2016]; FK866 (i.e. daporinad, (E)-N-[4-[1-(benzoyl)piperidin-4-yl]butyl]-3-pyridin-3-ylprop-2-enamide) [Grolla 2016]; FK866 (potent competitive inhibitor) [Marletta 2015]; FK866 (specific and potent inhibitor) [Tan 2013]; 1,1-dioxo-N-[[4-[(4-pyrrolidin-1-yl-1-piperidyl)sulfonyl]-phenyl]methyl]-2H-pyrido[4,3-e][1,2,4]thiadiazin-3-amine [Zheng 2013b]; 1-[(6-aminopyridin-3-yl)methyl]-3-[4-(phenylsulfonyl)phenyl]urea [Zheng 2013b]; 7-chloro-3-methyl-4H-1,2,4-benzothiadiazine 1,1-dioxide [Zheng 2013b]; FK866 (i.e. (E)-N-(4-(1-benzoylpiperidin-4-yl)butyl)-3-(pyridin-3-yl)acrylamide) [Zheng 2013b]; GMX-1778 (i.e. (E)-1-(6-(4-chlorophenoxy)hexyl)-2-cyano-3-(pyridin-4-yl)-guanidine) [Zheng 2013b]; N-(4-[[4-(trifluoromethyl)phenyl]sulfonyl]benzyl)-1H-pyrazolo[3,4-b]pyridine-5-carboxamide [Zheng 2013b]; N-(pyridin-4-yl)cyclopropanecarboxamide [Zheng 2013b]; N-[4-[(6-methylpyridin-3-yl)sulfonyl]benzyl]-1,3-dihydro-2H-pyrrolo[3,4-c]pyridine-2-carboxamide [Zheng 2013b]; N-[[4-(benzenesulfonyl)phenyl]methyl]-1,1-dioxo-2H-pyrido[4,3-e][1,2,4]thiadiazin-3-amine [Zheng 2013b]; tert-butyl trans-1-(2-(pyridin-3-yl)cyclopropanecarbonyl)-hexahydropyrrolo[3,4-b]pyrrole-5(1H)-carboxylate [Zheng 2013b]; tert-butyl trans-6-(2-(pyridin-3-yl)cyclopropanecarbonyl)-2,6-diazaspiro[3.4]octane-2-carboxylate [Zheng 2013b]; trans-(R,R)-N-(4-((1-isopropyl-1H-pyrazol-4-yl)sulfonyl)-phenyl)-2-(pyridin-3-yl)cyclopropanecarboxamide [Zheng 2013b]; trans-(S,S)-N-(4-((1-isopropyl-1H-pyrazol-4-yl)sulfonyl)-phenyl)-2-(pyridin-3-yl)cyclopropanecarboxamide [Zheng 2013b]; trans-(S,S)-N-(4-((1-propyl-1H-pyrazol-4-yl)sulfonyl)phenyl)-2-(pyridin-3-yl)cyclopropanecarboxamide (potent inhibitor) [Zheng 2013b]; trans-2-(6-aminopyridin-3-yl)-N-(4-(phenylsulfonyl)benzyl)-cyclopropanecarboxamide [Zheng 2013b]; trans-2-(6-aminopyridin-3-yl)-N-(4-(phenylsulfonyl)phenyl)-cyclopropanecarboxamide [Zheng 2013b]; trans-2-(pyridin-3-yl)-N-(4-((1-(2,2,2-trifluoroethyl)-1H-pyrazol-4-yl)sulfonyl)phenyl)cyclopropanecarboxamide [Zheng 2013b]; trans-2-(pyridin-3-yl)-N-(4-((1-(tetrahydro-2H-pyran-4-yl)-1H-pyrazol-4-yl)sulfonyl)phenyl)cyclopropanecarboxamide [Zheng 2013b]; trans-2-(pyridin-3-yl)-N-(4-((3-(trifluoromethoxy)phenyl)-sulfonyl)phenyl)cyclopropanecarboxamide [Zheng 2013b]
Inhibitors (-) in Homo sapiens: trans-2-(pyridin-3-yl)-N-(4-((3-(trifluoromethyl)phenyl)-sulfonyl)phenyl)cyclopropanecarboxamide [Zheng 2013b]; trans-2-(pyridin-3-yl)-N-(4-((tetrahydro-2H-pyran-4-yl)-sulfonyl)phenyl)cyclopropanecarboxamide [Zheng 2013b]; trans-2-phenyl-N-(pyridin-4-yl)cyclopropanecarboxamide [Zheng 2013b]; trans-N-(4-((1-(2-Hydroxy-2-methylpropyl)-1H-pyrazol-4-yl)-sulfonyl)phenyl)-2-(pyridin-3-yl)cyclopropanecarboxamide [Zheng 2013b]; trans-N-(4-((1-ethyl-1H-pyrazol-4-yl)sulfonyl)phenyl)-2-(pyridin-3-yl)cyclopropanecarboxamide [Zheng 2013b]; trans-N-(4-((1-Isopropyl-1H-pyrazol-4-yl)sulfonyl)phenyl)-2-(pyridin-3-yl)cyclopropanecarboxamide [Zheng 2013b]; trans-N-(4-((1-isopropyl-3-methyl-1H-pyrazol-4-yl)sulfonyl)-phenyl)-2-(pyridin-3-yl)cyclopropanecarboxamide [Zheng 2013b]; trans-N-(4-((1-isopropyl-5-methyl-1H-pyrazol-4-yl)sulfonyl)-phenyl)-2-(pyridin-3-yl)cyclopropanecarboxamide [Zheng 2013b]; trans-N-(4-((1-propyl-1H-pyrazol-4-yl)sulfonyl)phenyl)-2-(pyridin-3-yl)cyclopropanecarboxamide [Zheng 2013b]; trans-N-(4-((3,5-difluorophenyl)sulfonyl)phenyl)-2-(pyridin-3-yl)cyclopropanecarboxamide [Zheng 2013b]; trans-N-(4-((3-(methylsulfonyl)phenyl)sulfonyl)phenyl)-2-(pyridin-3-yl)cyclopropanecarboxamide [Zheng 2013b]; trans-N-(4-((6-methylpyridin-3-yl)sulfonyl)phenyl)-2-(pyridin-3-yl)cyclopropanecarboxamide [Zheng 2013b]; trans-N-(4-(1-benzoylpiperidin-4-yl)butyl)-2-(pyridin-3-yl)-cyclopropanecarboxamide [Zheng 2013b]; trans-N-(4-(8-oxa-3-azabicyclo[3.2.1]octan-3-ylsulfonyl)-phenyl)-2-(pyridin-3-yl)cyclopropanecarboxamide [Zheng 2013b]; trans-N-(4-(morpholinosulfonyl)phenyl)-2-(pyridin-3-yl)-cyclopropanecarboxamide [Zheng 2013b]; trans-N-(4-(phenylsulfonyl)benzyl)-2-(pyridin-3-yl)-cyclopropanecarboxamide [Zheng 2013b]; trans-N-(4-(phenylsulfonyl)benzyl)-2-(pyridin-4-yl)-cyclopropanecarboxamide [Zheng 2013b]; trans-N-(4-(phenylsulfonyl)phenyl)-2-(pyridin-3-yl)-cyclopropanecarboxamide [Zheng 2013b]; trans-N-(4-(phenylsulfonyl)phenyl)-2-(pyridin-4-yl)-cyclopropanecarboxamide [Zheng 2013b]; trans-N-(6-(4-chlorophenoxy)hexyl)-2-(pyridin-3-yl)-cyclopropanecarboxamide [Zheng 2013b]; (1Z)-N'-(benzoyloxy)-3-(2-oxo-1,3-benzoxazol-3(2H)-yl)propanimidamide [Xu 2015]; (2R,2'R)-5,5',7,7'-tetrahydroxy-2,2'-bis(4-hydroxyphenyl)-2,2',3,3'-tetrahydro-4H,4'H-[3,8'-bi-1-benzopyran]-4,4'-dione [Xu 2015]; 1-(pyridin-3-ylmethyl)-3-[4-(pyrrolidin-1-ylsulfonyl)phenyl]thiourea [Xu 2015]; 1-[3-(piperidin-1-ylsulfonyl)phenyl]-3-(pyridin-3-ylmethyl)thiourea (potent inhibitor) [Xu 2015]

References:
[Preiss 1957] Preiss, J.; Handler, P. Enzymatic synthesis of nicotinamide mononucleotide (1957), J. Biol. Chem., 225, 759-770.
[Elliott 1982] Elliott, G.C.; Rechsteiner, M.C. Evidence for a physiologically active nicotinamide phosphoribosyltransferase in cultured human fibroblasts (1982), Biochem. Biophys. Res. Commun., 104, 996-1002.
[Rocchigiani 1992] Rocchigiani, M.; Micheli, V.; Duley, J.A.; Simmonds, H.A. Determination of nicotinamide phosphoribosyltransferase activity in human erythrocytes: high-performance liquid chromatography-linked method (1992), Anal. Biochem., 205, 334-336.
[Hasmann 2003] Hasmann, M.; Schemainda, I. FK866, a highly specific noncompetitive inhibitor of nicotinamide phosphoribosyltransferase, represents a novel mechanism for induction of tumor cell apoptosis (2003), Cancer Res., 63, 7436-7442.
[Takahashi 2007a] Takahashi, R.; Nakamura, S.; Yoshida, T.; Kobayashi, Y.; Ohkubo, T. Crystallization of human nicotinamide phosphoribosyltransferase (2007), Acta Crystallogr. Sect. F, F63, 375-377.
[van der Veer 2007] van der Veer, E.; Ho, C.; ONeil, C.; Barbosa, N.; Scott, R.; Cregan, S.P.; Pickering, J.G. Extension of human cell lifespan by nicotinamide phosphoribosyltransferase (2007), J. Biol. Chem., 282, 10841-10845.
[Khan 2006] Khan, J.A.; Tao, X.; Tong, L. Molecular basis for the inhibition of human NMPRTase, a novel target for anticancer agents (2006), Nat. Struct. Mol. Biol., 13, 582-588.
[Takahashi 2007b] Takahashi, R.; Nakamura, S.; Yoshida, T.; Kobayashi, Y.; Ohkubo, T. Crystallization of human nicotinamide phosphoribosyltransferase (2007), Acta Crystallogr. Sect. F, 63, 375-377.
[Burgos 2008] Burgos, E.S.; Schramm, V.L. Weak Coupling of ATP Hydrolysis to the Chemical Equilibrium of Human Nicotinamide Phosphoribosyltransferase (2008), Biochemistry, 47, 11086-11096.
[Busso 2008] Busso, N.; Karababa, M.; Nobile, M.; Rolaz, A.; Van Gool, F.; Galli, M.; Leo, O.; So, A.; De Smedt, T. Pharmacological inhibition of nicotinamide phosphoribosyltransferase/visfatin enzymatic activity identifies a new inflammatory pathway linked to NAD (2008), PLoS ONE, 3, e2267.
[Beauparlant 2009] Beauparlant, P.; Bedard, D.; Bernier, C.; Chan, H.; Gilbert, K.; Goulet, D.; Gratton, M.O.; Lavoie, M.; Roulston, A.; Turcotte, E.; Watson, M. Preclinical development of the nicotinamide phosphoribosyl transferase inhibitor prodrug GMX1777 (2009), Anticancer Drugs, 20, 346-354.
[Garten 2010] Garten, A.; Petzold, S.; Barnikol-Oettler, A.; Koerner, A.; Thasler, W.E.; Kratzsch, J.; Kiess, W.; Gebhardt, R. Nicotinamide phosphoribosyltransferase (NAMPT/PBEF/visfatin) is constitutively released from human hepatocytes (2010), Biochem. Biophys. Res. Commun., 391, 376-381.
[Takahashi 2010] Takahashi, R.; Nakamura, S.; Nakazawa, T.; Minoura, K.; Yoshida, T.; Nishi, Y.; Kobayashi, Y.; Ohkubo, T. Structure and reaction mechanism of human nicotinamide phosphoribosyltransferase (2010), J. Biochem., 147, 95-107.
[Colombano 2010] Colombano, G.; Travelli, C.; Galli, U.; Caldarelli, A.; Chini, M.G.; Canonico, P.L.; Sorba, G.; Bifulco, G.; Tron, G.C.; Genazzani, A.A. A novel potent nicotinamide phosphoribosyltransferase inhibitor synthesized via click chemistry (2010), J. Med. Chem., 53, 616-623.
[Olesen 2010] Olesen, U.; Petersen, J.; Garten, A.; Kiess, W.; Yoshino, J.; Imai, S.; Christensen, M.; Fristrup, P.; Thougaard, A.; Björkling, F.; Jensen, P.; Nielsen, S.; Sehested, M. Target enzyme mutations are the molecular basis for resistance towards pharmacological inhibition of nicotinamide phosphoribosyltransferase (2010), BMC Cancer, 10, 677.
[Friebe 2011] Friebe, D.; Neef, M.; Kratzsch, J.; Erbs, S.; Dittrich, K.; Garten, A.; Petzold-Quinque, S.; Blueher, S.; Reinehr, T.; Stumvoll, M.; Blueher, M.; Kiess, W.; Koerner, A. Leucocytes are a major source of circulating nicotinamide phosphoribosyltransferase (NAMPT)/pre-B cell colony (PBEF)/visfatin linking obesity and inflammation in humans (2011), Diabetologia, 54, 1200-1211.
[Dahl 2011] Dahl, T.; Ranheim, T.; Holm, S.; Berge, R.; Aukrust, P.; Halvorsen, B. Nicotinamide phosphoribosyltransferase and lipid accumulation in macrophages (2011), Eur. J. Clin. Invest., 41, 1098-1104.
[Zhang 2011b] Zhang, L.Q.; Heruth, D.P.; Ye, S.Q. Nicotinamide phosphoribosyltransferase in human diseases (2011), J. Bioanal. Biomed., 3, 13-25.
[Pittelli 2010] Pittelli, M.; Formentini, L.; Faraco, G.; Lapucci, A.; Rapizzi, E.; Cialdai, F.; Romano, G.; Moneti, G.; Moroni, F.; Chiarugi, A. Inhibition of nicotinamide phosphoribosyltransferase: cellular bioenergetics reveals a mitochondrial insensitive NAD pool (2010), J. Biol. Chem., 285, 34106-34114.
[Zhang 2010] Zhang, H.S.; Sang, W.W.; Wang, Y.O.; Liu, W. Nicotinamide phosphoribosyltransferase/sirtuin 1 pathway is involved in human immunodeficiency virus type 1 Tat-mediated long terminal repeat transactivation (2010), J. Cell. Biochem., 110, 1464-1470.
[Hara 2011] Hara, N.; Yamada, K.; Shibata, T.; Osago, H.; Tsuchiya, M. Nicotinamide phosphoribosyltransferase/visfatin does not catalyze nicotinamide mononucleotide formation in blood plasma (2011), PLoS ONE, 6, e22781.
[Bowlby 2012] Bowlby, S.C.; Thomas, M.J.; D'Agostino, R.B.; Kridel, S.J. Nicotinamide phosphoribosyl transferase (Nampt) is required for de novo lipogenesis in tumor cells (2012), PLoS ONE, 7, e40195.
[Zheng 2013a] Zheng, X.; Bair, K.W.; Bauer, P.; Baumeister, T.; Bowman, K.K.; Buckmelter, A.J.; Caligiuri, M.; Clodfelter, K.H.; Feng, Y.; Han, B.; Ho, Y.C.; Kley, N.; Li, H.; Liang, X.; Liederer, B.M.; Lin, J.; Ly, J.; OBrien, T.; Oeh, J.; Oh, A.; Reynolds, D.J.; Sampath, D.; Sharma, G.; Skelton, N.; Smith, C.C.; Tremayne, J. Identification of amides derived from 1H-pyrazolo[3,4-b]pyridine-5-carboxylic acid as potent inhibitors of human nicotinamide phosphoribosyltransferase (NAMPT) (2013), Bioorg. Med. Chem. Lett., 23, 5488-5497.
[Zheng 2014] Zheng, X.; Baumeister, T.; Buckmelter, A.J.; Caligiuri, M.; Clodfelter, K.H.; Han, B.; Ho, Y.C.; Kley, N.; Lin, J.; Reynolds, D.J.; Sharma, G.; Smith, C.C.; Wang, Z.; Dragovich, P.S.; Oh, A.; Wang, W.; Zak, M.; Wang, Y.; Yuen, P.W.; Bair, K.W. Discovery of potent and efficacious cyanoguanidine-containing nicotinamide phosphoribosyltransferase (Nampt) inhibitors (2014), Bioorg. Med. Chem. Lett., 24, 337-343.
[Clark 2016] Clark, D.E.; Waszkowycz, B.; Wong, M.; Lockey, P.M.; Adalbert, R.; Gilley, J.; Clark, J.; Coleman, M.P. Application of virtual screening to the discovery of novel nicotinamide phosphoribosyltransferase (NAMPT) inhibitors with potential for the treatment of cancer and axonopathies (2016), Bioorg. Med. Chem. Lett., 26, 2920-2926.
[Chen 2016] Chen, W.; Dong, G.; He, S.; Xu, T.; Wang, X.; Liu, N.; Zhang, W.; Miao, C.; Sheng, C. Identification of benzothiophene amides as potent inhibitors of human nicotinamide phosphoribosyltransferase (2016), Bioorg. Med. Chem. Lett., 26, 765-768.
[Grolla 2016] Grolla, A.A.; Travelli, C.; Genazzani, A.A.; Sethi, J.K. Extracellular nicotinamide phosphoribosyltransferase, a new cancer metabokine (2016), Br. J. Pharmacol., 173, 2182-2194.
[Hsu 2014] Hsu, C.P.; Yamamoto, T.; Oka, S.; Sadoshima, J. The function of nicotinamide phosphoribosyltransferase in the heart (2014), DNA Repair, 23, 64-68.
[Marletta 2015] Marletta, A.S.; Massarotti, A.; Orsomando, G.; Magni, G.; Rizzi, M.; Garavaglia, S. Crystal structure of human nicotinic acid phosphoribosyltransferase (2015), FEBS Open Bio, 5, 419-428.
[Pittelli 2014] Pittelli, M.; Cavone, L.; Lapucci, A.; Oteri, C.; Felici, R.; Niccolai, E.; Amedei, A.; Chiarugi, A. Nicotinamide phosphoribosyltransferase (NAMPT) activity is essential for survival of resting lymphocytes (2014), Immunol. Cell Biol., 92, 191-199.
[Tan 2013] Tan, B.; Young, D.; Lu, Z.; Wang, T.; Meier, T.; Shepard, R.; Roth, K.; Zhai, Y.; Huss, K.; Kuo, M.; Gillig, J.; Parthasarathy, S.; Burkholder, T.; Smith, M.; Geeganage, S.; Zhao, G. Pharmacological inhibition of nicotinamide phosphoribosyltransferase (NAMPT), an enzyme essential for NAD+ biosynthesis, in human cancer cells: Metabolic basis and potential clinical implications (2013), J. Biol. Chem., 288, 3500-3511.
[Zheng 2013b] Zheng, X.; Bauer, P.; Baumeister, T.; Buckmelter, A.J.; Caligiuri, M.; Clodfelter, K.H.; Han, B.; Ho, Y.C.; Kley, N.; Lin, J.; Reynolds, D.J.; Sharma, G.; Smith, C.C.; Wang, Z.; Dragovich, P.S.; Gunzner-Toste, J.; Liederer, B.M.; Ly, J.; OBrien, T.; Oh, A.; Wang, L.; Wang, W.; Xiao, Y.; Zak, M.; Zhao, G.; Yue, Y.u.e.n. Structure-based discovery of novel amide-containing nicotinamide phosphoribosyltransferase (NAMPT) inhibitors (2013), J. Med. Chem., 56, 6413-6433.
[Xu 2015] Xu, T.Y.; Zhang, S.L.; Dong, G.Q.; Liu, X.Z.; Wang, X.; Lv, X.Q.; Qian, Q.J.; Zhang, R.Y.; Sheng, C.Q.; Miao, C.Y. Discovery and characterization of novel small-molecule inhibitors targeting nicotinamide phosphoribosyltransferase (2015), Sci. Rep., 5, 10043.
[Zabka 2015] Zabka, T.S.; Singh, J.; Dhawan, P.; Liederer, B.M.; Oeh, J.; Kauss, M.A.; Xiao, Y.; Zak, M.; Lin, T.; McCray, B.; La, N.; Nguyen, T.; Beyer, J.; Farman, C.; Uppal, H.; Dragovich, P.S.; OBrien, T.; Sampath, D.; Misner, D.L. Retinal toxicity, in vivo and in vitro, associated with inhibition of nicotinamide phosphoribosyltransferase (2015), Toxicol. Sci., 144, 163-172.
[Oita 2018] Oita, R.C.; Camp, S.M.; Ma, W.; Ceco, E.; Harbeck, M.; Singleton, P.; Messana, J.; Sun, X.; Wang, T.; Garcia, J.G.N. Novel mechanism for nicotinamide phosphoribosyltransferase inhibition of TNF-alpha-mediated apoptosis in human lung endothelial cells (2018), Am. J. Respir. Cell Mol. Biol., 59, 36-44 .
[Asawa 2019] Asawa, Y.; Katsuragi, K.; Sato, A.; Yoshimori, A.; Tanuma, S.I.; Nakamura, H. Structure-based drug design of novel carborane-containing nicotinamide phosphoribosyltransferase inhibitors (2019), Bioorg. Med. Chem., 27, 2832-2844 .
[Curtin 2017] Curtin, M.L.; Heyman, H.R.; Clark, R.F.; Sorensen, B.K.; Doherty, G.A.; Hansen, T.M.; Frey, R.R.; Sarris, K.A.; Aguirre, A.L.; Shrestha, A.; Tu, N.; Woller, K.; Pliushchev, M.A.; Sweis, R.F.; Cheng, M.; Wilsbacher, J.L.; Kovar, P.J.; Guo, J.; Cheng, D.; Longenecker, K.L.; Raich, D.; Korepanova, A.V.; Soni, N.B.; Algire, M.A. SAR and characterization of non-substrate isoindoline urea inhibitors of nicotinamide phosphoribosyltransferase (NAMPT) (2017), Bioorg. Med. Chem. Lett., 27, 3317-3325 .
[Zhang 2019] Zhang, K.; Ni, Y.; Chen, J.; Tu, Z.; Wu, X.; Chen, D.; Yao, H.; Jiang, S. Discovery of trans-3-(pyridin-3-yl)acrylamide-derived sulfamides as potent nicotinamide phosphoribosyltransferase (NAMPT) inhibitors for the potential treatment of cancer (2019), Bioorg. Med. Chem. Lett., 29, 1502-1506 .
[Torretta 2020] Torretta, S.; Colombo, G.; Travelli, C.; Boumya, S.; Lim, D.; Genazzani, A.A.; Grolla, A.A. The cytokine nicotinamide phosphoribosyltransferase (eNAMPT; PBEF; visfatin) acts as a natural antagonist of C-C chemokine receptor type 5 (CCR5) (2020), Cells, 9, 496 .
[Aprile 2020] Aprile, S.; Galli, U.; Tron, G.C.; Del Grosso, E.; Travelli, C.; Grosa, G. Data on metabolic stability, aqueous solubility and CYP inhibition of novel triazole-based nicotinamide phosphoribosyltransferase (NAMPT) inhibitors (2020), Data Brief, 28, 105034 .
[Travelli 2019] Travelli, C.; Aprile, S.; Mattoteia, D.; Colombo, G.; Clemente, N.; Scanziani, E.; Terrazzino, S.; Alisi, M.A.; Polenzani, L.; Grosa, G.; Genazzani, A.A.; Tron, G.C.; Galli, U. Identification of potent triazolylpyridine nicotinamide phosphoribosyltransferase (NAMPT) inhibitors bearing a 1,2,3-triazole tail group (2019), Eur. J. Med. Chem., 181, 111576 .
[Svoboda 2019] Svoboda, P.; Krizova, E.; Sestakova, S.; Vapenkova, K.; Knejzlik, Z.; Rimpelova, S.; Rayova, D.; Volfova, N.; Krizova, I.; Rumlova, M.; Sykora, D.; Kizek, R.; Haluzik, M.; Zidek, V.; Zidkova, J.; Skop, V. Nuclear transport of nicotinamide phosphoribosyltransferase is cell cycle-dependent in mammalian cells, and its inhibition slows cell growth (2019), J. Biol. Chem., 294, 8676-8689 .
[Szefler 2017] Szefler, B.; Czelen, P. Potential inhibitory effect of indolizine derivatives on the two enzymes nicotinamide phosphoribosyltransferase and beta lactamase, a molecular dynamics study (2017), J. Mol. Model., 23, 208 .
[Hara 2019] Hara, N.; Osago, H.; Hiyoshi, M.; Kobayashi-Miura, M.; Tsuchiya, M. Quantitative analysis of the effects of nicotinamide phosphoribosyltransferase induction on the rates of NAD+ synthesis and breakdown in mammalian cells using stable isotope-labeling combined with mass spectrometry (2019), PLoS ONE, 14, e0214000 .
[Gao 2019] Gao, H.; Chen, J.; Chen, T.; Wang, Y.; Song, Y.; Dong, Y.; Zhao, S.; Machado, R.F. MicroRNA410 inhibits pulmonary vascular remodeling via regulation of nicotinamide phosphoribosyltransferase (2019), Sci. Rep., 9, 9949 .
[Audrito 2020] Audrito, V.; Manago, A.; Gaudino, F.; Deaglio, S. Targeting metabolic reprogramming in metastatic melanoma The key role of nicotinamide phosphoribosyltransferase (NAMPT) (2020), Semin. Cell Dev. Biol., 98, 192-201 .